MNXR130537: phosphodiesterase I

Reaction: 2-Naphthyl phenyl phosphonate + H2O = 2-naphthol + Phenyl phosphonate
Not balanced or not checked.
Compounds:
- 2-Naphthyl phenyl phosphonate (MNXM165984; sabiorkM:26618)
- H2O (WATER; mnx:WATER), H2O, charge 0, SMILES [H]O[H]
- 2-naphthol (MNXM4973; chebi:10432), C10H8O, charge 0, SMILES OC1=CC=C2C=CC=CC2=C1
- Phenyl phosphonate (MNXM739984; sabiorkM:26332), C12H11O3P, charge 0, SMILES O=[PH](OC1=CC=CC=C1)OC1=CC=CC=C1
EC numbers: 3.1.4.1 (phosphodiesterase I)

The same reaction in each source database:
- SABIO-RK 11484: H2O + 2-Naphthyl phenyl phosphonate = beta-Naphthol + Phenyl phosphonate
